Ethinyl Estradiol
Pimephales promelas, Comparative Toxicogenomics Database, MeSH D004997

Ethinyl Estradiol results in decreased expression of mRNA:
- AMH, AR, DMRT1, ESR2, GHR, IGF1, IGF1R, NR3C1, NR5A1, STAR, THRA (PMID 17222921)
- ACTB, CYP1A, EEF1A1L1, G6PD, GAPDH (PMID 17288598)
- MAPT (PMID 20381887)

Ethinyl Estradiol results in decreased expression of protein:
- ATP5F1A, ATP5F1B, COX5B, H3C14, H4C3, HBB, LDHB, MBP, MDH1AA, MPZ, TUBA8L4 (PMID 20381887)

Ethinyl Estradiol results in increased expression of protein:
- CALM2, DPYSL3, ENO1, EPD, MAPT, MARCKSL1B, PCP4A, STMN1B, TUBB1 (PMID 20381887)

Ethinyl Estradiol affects the expression of mRNA:
- CYP17A1, DDX4, ESR1, HSD17B1, THRB (PMID 17222921)

Ethinyl Estradiol results in increased expression of mRNA:
- CYP19A1A, CYP19B, GH1 (PMID 17222921)
- VTG1, VTG3 (PMID 16464498)

Ethinyl Estradiol binds to protein:
- ER (PMID 16398133)

Ethinyl Estradiol results in increased activity of protein:
- ESR1 (PMID 22000336)

Interactions in context:
- Ethinyl Estradiol inhibits the reaction [Estradiol binds to ESR1 protein] (PMID 19022364)
